# CALCR
Organism: Homo sapiens

Complexes listed under this subunit:
AMY3_receptor: RAMP3, CALCR [CellChatDB, CellPhoneDB, ComplexPortal, Guide2Pharma; PMID 12565884, 15692146, 14722252, 11033437, 14755292, 21658025, 24169554]